Pathway: tRNA-queuosine biosynthesis
Organism: Rhizobium leguminosarum bv. trifolii (strain WSM2304)

Class: tRNA modification

Member: S-adenosylmethionine:tRNA ribosyltransferase-isomerase, gene queA (Rleg2_1751), UniProt B5ZPR8, EC 2.4.99.17
  7-aminomethyl-7-carbaguanosine(34) in tRNA + S-adenosyl-L-methionine = epoxyqueuosine(34) in tRNA + adenine + L-methionine + 2 H(+) [RHEA:32155]
  Location: Cytoplasm
  Function: Transfers and isomerizes the ribose moiety from AdoMet to the 7-aminomethyl group of 7-deazaguanine (preQ1-tRNA) to give epoxyqueuosine (oQ-tRNA).
  Evidence for the pathway: by sequence model
Member: NADPH-dependent 7-cyano-7-deazaguanine reductase, gene queF (Rleg2_2808), UniProt B5ZY95, EC 1.7.1.13
  7-aminomethyl-7-carbaguanine + 2 NADP(+) = 7-cyano-7-carbaguanine + 2 NADPH + 3 H(+) [RHEA:13409]
  Location: Cytoplasm
  Evidence for the pathway: by sequence model
